Organism: Chloroflexia
Source: RegPrecise 3
Regulator type: Transcription factor
Genomes: Roseiflexus sp. RS-1 (8 genes); Roseiflexus castenholzii DSM 13941 (8 genes)
Most common sites: TGTCCTGCATCCTATGCAATAAGACA, TGTCTTATATCCTATGCCATAGGACA

Regulated gene orthologs, most conserved first:
- Rcas_3562 (Transcriptional regulator, GntR family): 2 of 2 genomes (RoseRS_1355, Rcas_3562)
- galZ (Alpha-galactosidase (EC 3.2.1.22)): 2 of 2 genomes (RoseRS_1356, Rcas_3563)
- abcP (sugar ABC transporter, permease protein): 2 of 2 genomes (RoseRS_1357, Rcas_3564)
- abcT (sugar ABC transporter, permease 2): 2 of 2 genomes (RoseRS_1358, Rcas_3565)
- abcB (sugar ABC transport system, sugar-binding protein): 2 of 2 genomes (RoseRS_1359, Rcas_3566)
- galY (Alpha-galactosidase (EC 3.2.1.22)): 2 of 2 genomes (RoseRS_1360, Rcas_3567)
- Rcas_3568 (hypothetical protein): 2 of 2 genomes (RoseRS_1361, Rcas_3568)
- Rcas_3569 (Putative oxidoreductase): 2 of 2 genomes (RoseRS_1362, Rcas_3569)

Regulog: Rcas_3562 - Chloroflexia
Biological process: Alpha-galactosides utilization
Regulator family: GntR/Others
